isocarbophos
Homo sapiens, Comparative Toxicogenomics Database, MeSH C549713

Isocarbophos analog results in increased phosphorylation of protein:
- MAPK1, MAPK3 (PMID 20688129)

Isocarbophos metabolite results in decreased activity of protein:
- ACHE (PMID 24752505)

Isocarbophos analog results in increased expression of protein:
- BAX (PMID 20688129)

Isocarbophos analog results in decreased expression of protein:
- BCL2 (PMID 20688129)

Isocarbophos affects the activity of protein:
- TP53 (PMID 35435491)

Isocarbophos metabolite affects the activity of protein:
- TP53 (PMID 35435491)

Interactions in context:
- CYP1A2 protein results in increased metabolism of and results in decreased sulfation of and affects the activity of isocarbophos (PMID 24752505)
- CYP2C19 protein results in increased metabolism of and results in decreased sulfation of and affects the activity of isocarbophos (PMID 24752505)
- CYP2C9 protein results in increased metabolism of and results in decreased sulfation of and affects the activity of isocarbophos (PMID 24752505)
- CYP2D6 protein results in increased metabolism of and results in decreased sulfation of and affects the activity of isocarbophos (PMID 24752505)
- CYP3A4 protein results in increased metabolism of and results in decreased sulfation of and affects the activity of isocarbophos (PMID 24752505)
- manganese(III)-tetrakis(4-benzoic acid)porphyrin inhibits the reaction [isocarbophos analog results in increased phosphorylation of MAPK1 protein] (PMID 20688129)
- manganese(III)-tetrakis(4-benzoic acid)porphyrin inhibits the reaction [isocarbophos analog results in increased phosphorylation of MAPK3 protein] (PMID 20688129)
